Curated chemical-gene interactions, Comparative Toxicogenomics Database
Organism: Mus musculus

Interactions in context:
- the compound inhibits the reaction [[Dietary Fats co-treated with Streptozocin] results in increased expression of CCL2 protein] (PMID 27769711)
- the compound promotes the reaction [[Dietary Fats co-treated with Streptozocin] results in decreased expression of FASN mRNA] (PMID 27769711)
- the compound promotes the reaction [[Dietary Fats co-treated with Streptozocin] results in decreased activity of G6PC1 protein] (PMID 27769711)
- the compound inhibits the reaction [[Dietary Fats co-treated with Streptozocin] results in increased expression of IL6 mRNA] (PMID 27769711)
- the compound inhibits the reaction [[Dietary Fats co-treated with Streptozocin] results in increased expression of IL6 protein] (PMID 27769711)
- the compound inhibits the reaction [[Dietary Fats co-treated with Streptozocin] results in increased expression of MYD88 mRNA] (PMID 27769711)
- the compound promotes the reaction [Lipopolysaccharides results in increased expression of NOS2 mRNA] (PMID 16212885)
- the compound inhibits the reaction [[Dietary Fats co-treated with Streptozocin] results in increased expression of PPARG mRNA] (PMID 27769711)
- the compound inhibits the reaction [[Dietary Fats co-treated with Streptozocin] results in increased expression of TLR4 mRNA] (PMID 27769711)
- the compound inhibits the reaction [[Dietary Fats co-treated with Streptozocin] results in increased expression of TNF mRNA] (PMID 27769711)
- the compound inhibits the reaction [[Dietary Fats co-treated with Streptozocin] results in increased expression of TNF protein] (PMID 27769711)

Effects on cell and tissue processes:
- the compound results in decreased cell differentiation, in B-Lymphocytes, Cells, Cultured (PMID 7928003)
- the compound results in decreased cell population proliferation, in B-Lymphocytes, Cells, Cultured (PMID 7928003)
- the compound inhibits the reaction [[Dietary Fats co-treated with Streptozocin] results in increased lipid catabolic process], in Liver (PMID 27769711)
- the compound results in decreased lymphocyte activation, in B-Lymphocytes, Cells, Cultured (PMID 7928003)
- the compound affects regulation of cell size, in B-Lymphocytes, Cells, Cultured (PMID 7928003)
- the compound inhibits the reaction [Hydrogen Peroxide results in increased regulation of cell size], in B-Lymphocytes, Cells, Cultured (PMID 7928003)
- the compound inhibits the reaction [[Dietary Fats co-treated with Streptozocin] results in decreased superoxide dismutase activity], in Liver (PMID 27769711)
- the compound inhibits the reaction [[Dietary Fats co-treated with Streptozocin] results in increased triglyceride biosynthetic process], in Liver (PMID 27769711)

Compound: esculetin (MeSH C007628)
